Type: synthetic organic

Targets:
- cathepsin B [CTSB] (inhibitor, inhibition; pKi 9.5; human; PMID 20447439)
- cathepsin F [CTSF] (inhibitor, inhibition; pKi 8.3; human; PMID 20447439)
- cathepsin L [CTSL] (inhibitor, inhibition; pKi 9.6; human; PMID 20447439)
- cathepsin S [Ctss] (inhibitor, inhibition; pKi 9.1; rat; PMID 20447439)
- cathepsin S [CTSS] (inhibitor, inhibition; pKi 9.9; human; PMID 20447439)
- cathepsin S [Ctss] (inhibitor, inhibition; pKi 10.4; mouse; PMID 20447439)
- cathepsin V [CTSV] (inhibitor, inhibition; pKi 9.6; human; PMID 20447439)

Ligand: VBY-825